Pathway figure: MS TLR signalling pathway
Paper: Integrative analysis of Multiple Sclerosis using a systems biology approach. Karla Cervantes-Gracia, et al. Sci Rep. 2018;8:5633. PMC5884799, F7
Automatic matches of the figure's words to Homo sapiens gene names (unchecked): RELA, IL1B, STAT3, IL6, SERPING1, IFNA14, TNF, CD40, POR, CCL2, CS, ELL

Caption: MS TLR signalling pathway. Toll-like receptor signalling pathway was identified through the treatment group molecules and filled with the entire set of significant molecules found in the study; it was personalized in PathVisio WikiPathways and complemented with GeneMania results. A brief explanation of the final products function is described. Arrows mean activation/induction; dashed arrows mean activation through a unknown/more complex process. The genes up-regulated in this study are represented in red boxes, the more red, the more up-regulation they present.
